Reaction: L-galactono-1,4-lactone (MNXM1105119) + 4 an oxidized c-type cytochrome (MNXM230) = L-dehydroascorbate (MNXM1108063) + 5 H(+) (MNXM1) + 4 a reduced c-type cytochrome (MNXM731959)
Mass and charge balanced.
Compounds:
- L-galactono-1,4-lactone (MNXM1105119; chebi:17464), C6H10O6, charge 0, SMILES O=C1O[C@H]([C@@H](O)CO)[C@@H](O)[C@@H]1O
- an oxidized c-type cytochrome (MNXM230; metacycM:Cytochromes-C-Oxidized), C34H32FeN4O4S2*2, charge -1, SMILES [*]SC(C)C1=C(C)C2=CC3=C(C(C)S[*])C(C)=C4C=C5C(C)=C(CCC(=O)[O-])C6=[N+]5[Fe-]5(N7C(=CC1=[N+]25)C(C)=C(CCC(=O)[O-])C7=C6)N43
- L-dehydroascorbate (MNXM1108063; chebi:58539), C6H5O6, charge -1, SMILES O=C1O[C-]([C@@H](O)CO)C(=O)C1=O
- H(+) (MNXM1; mnx:PROTON), H, charge 1, SMILES [H+]
- a reduced c-type cytochrome (MNXM731959; metacycM:Cytochromes-C-Reduced), C34H32FeN4O4S2*2, charge -2, SMILES [*]SC(C)C1=C(C)C2=CC3=C(C(C)S[*])C(C)=C4C=C5C(C)=C(CCC(=O)[O-])C6=[N+]5[Fe-2]5(N7C(=CC1=[N+]25)C(C)=C(CCC(=O)[O-])C7=C6)N43

The same reaction in each source database:
- MetaCyc: L-galactono-1,4-lactone + 4 an oxidized c-type cytochrome => dehydroascorbate + 4 a reduced c-type cytochrome + 5 H+

Names: L-galactonolactone dehydrogenase
EC numbers: 1.3.2.3 (L-galactonolactone dehydrogenase)
Source identifiers: MetaCyc RXN-13183
MetaNetX MNXR140309
